Reaction class: C1z-C2y:O2x-*:C1a+C1x+C1z-C1a+C1x+C2y; C1z-C2y:O2x-*:C1a+C1x+C1z-C1a+C1x+C2y; C1z-C2y:O2x-*:C1z+C1z+C2b-C1z+C2y+C2b; C1z-C2y:O2x-*:C1z+C1z+C2b-C1z+C2y+C2b
KEGG reaction class RC03037 (atom-type changes at the reaction centre, the different atoms and the matched atoms)

[Substrate-product pairs]
  Zeaxanthin / Violaxanthin

[Reactions]
  Zeaxanthin + 4 Reduced ferredoxin + 4 H+ + 2 Oxygen <=> Violaxanthin + 4 Oxidized ferredoxin + 2 H2O (R10070)
  Violaxanthin + 2 Ascorbate <=> Zeaxanthin + 2 Dehydroascorbate + 2 H2O (R10055)

[Orthologs]
  zeaxanthin epoxidase [EC:1.14.15.21] (K09838)
  violaxanthin de-epoxidase [EC:1.23.5.1] (K09839)
